Target: TRBV13
Organism: Homo sapiens
Identifier: A0A0A6YYD4
Protein name: T cell receptor beta variable 13

Regulation collected from pathway and interaction resources:
- AR (Androgen receptor) regulates transcription of TRBV13 [HTRIdb; PMID 20610535]

Intercellular roles and location: plasma membrane, receptor